Hydroxocobalamin
Canis lupus familiaris, Comparative Toxicogenomics Database, MeSH D006879

Effects on cell and tissue processes:
- Hydroxocobalamin results in increased regulation of blood pressure, in Cardiovascular System (PMID 8440794)
